Kinetic measurements of one enzymatic reaction
Oryza sativa: tricin synthase (EC 2.1.1.175), ROMT-17 (Q7F8T6). Source: Cation dependent O-methyltransferases from rice (PMID 17943312).
  - forward direction; recombinant; pH 7.5, 37 °C; kcat/Km(Luteolin) 534 M^-1 s^-1, concentration(S-Adenosyl-L-methionine) 0.0001 M, Vmax 0.00095 katal g^-1, Km(Luteolin) 0.000104 M, concentration(unknown compound) 0.05 mg/ml
Oryza sativa: tricin synthase (EC 2.1.1.175), ROMT-15 (Q9XGP7). Source: Cation dependent O-methyltransferases from rice (PMID 17943312).
  - forward direction; recombinant; pH 7.5, 37 °C; Km(Luteolin) 9e-05 M, kcat/Km(Luteolin) 2760 M^-1 s^-1, concentration(S-Adenosyl-L-methionine) 0.0001 M, concentration(unknown compound) 0.02 mg/ml, Vmax 4.634e-06 katal g^-1

Reaction: S-Adenosyl-L-methionine + Luteolin <-> S-Adenosyl-L-homocysteine + 5,7,4'-Trihydroxy-3'-methoxyflavone (SABIO-RK)